An enzyme class
Reactions measured:
- ATP + Hydroxylamine + D-Aspartate <-> ADP + Phosphate + D-Aspartylhydroxamate

EC 6.3.1.12, D-aspartate ligase (SABIO-RK enzyme)
Other names: D-aspartate:[beta-GlcNAc-(1->4)-Mur2Ac(oyl-L-Ala-gamma-D-Glu-L-Lys-D-Ala-D-Ala)]n ligase (ADP-forming); Aslfm; UDP-MurNAc-pentapeptide:D-aspartate ligase; D-aspartic acid-activating enzyme
Class: Ligases > Forming carbon-nitrogen bonds > Acid-D-ammonia (or amine) ligases (amide synthases)